Left side:
- (2E)-2-butenoate [crotonate]: CHEBI:35899; formula C4H5O2, charge -1; SMILES C/C=C/C(=O)[O-]
- holo-[ACP]: GENERIC:9685; reactive part O-(pantetheine-4'-phosphoryl)-L-serine residue (CHEBI:64479)
- ATP [ATP(4−)]: CHEBI:30616; formula C10H12N5O13P3, charge -4; SMILES Nc1ncnc2c1ncn2[C@@H]1O[C@H](COP(=O)([O-])OP(=O)([O-])OP(=O)([O-])[O-])[C@@H](O)[C@H]1O
Right side:
- (2E)-butenoyl-[ACP]: GENERIC:9627; reactive part O-(S-2E-butenoylpantetheine-4'-phosphoryl)-L-serine residue (CHEBI:78453)
- AMP [adenosine 5'-monophosphate(2−)]: CHEBI:456215; formula C10H12N5O7P, charge -2; SMILES Nc1ncnc2c1ncn2[C@@H]1O[C@H](COP(=O)([O-])[O-])[C@@H](O)[C@H]1O
- diphosphate [diphosphate(3−)]: CHEBI:33019; formula HO7P2, charge -3; SMILES O=P([O-])([O-])OP(=O)([O-])O
Reaction SMILES (left to right): [H]/C(C)=C\C(=O)[O-].*N[C@@H](COP(=O)([O-])OCC(C)(C)[C@@H](O)C(=O)NCCC(=O)NCCS)C(*)=O.NC1=NC=NC2=C1N=CN2[C@@H]1O[C@H](COP(=O)([O-])OP(=O)([O-])OP(=O)([O-])[O-])[C@@H](O)[C@H]1O>>*N[C@@H](COP(=O)([O-])OCC(C)(C)[C@@H](O)C(=O)NCCC(=O)NCCSC(=O)/C=C/C)C(*)=O.NC1=NC=NC2=C1N=CN2[C@@H]1O[C@H](COP(=O)([O-])[O-])[C@@H](O)[C@H]1O.O=P([O-])([O-])OP(=O)([O-])O
Status: approved, chemically balanced.

Enzymes curated in Swiss-Prot (1 proteins, 1 organisms):
- Streptomyces coeruleorubidus: scoC, Fatty acid--[acyl-carrier-protein] ligase ScoC (P0DX14; experimental; PMID:28634299)

Literature: PMID:28634299

These participants make up RHEA:74899: (2E)-2-butenoate + holo-[ACP] + ATP = (2E)-butenoyl-[ACP] + AMP + diphosphate
Cross-references: MetaCyc RXN-22660
Comment: Multi-step reaction: RHEA:74903 and RHEA:74907
Specific form of: a (2E)-enoyl fatty acid + holo-[ACP] + ATP = a (2E)-enoyl-[ACP] + AMP + diphosphate (RHEA:74911)
